Adam30 (MGI:MGI:1918328)
GO-CAM causal activity model. Organism: Mus musculus.

Annotated activities:
- Adam30 has no recorded biological process [no data found: GO_REF:0000015]
- Adam30 has no recorded molecular function [no data found: GO_REF:0000015]
Other statements:
- Adam30 (located in external side of plasma membrane) [direct assay: PMID 19129510]
- Adam30 (located in sperm head plasma membrane) [direct assay: PMID 19129510]